Relations between molecules in a Homo sapiens pathway from HumanCyc.
Pathway Commons derived these pairs by rule from the database's reactions. Any PMIDs belong to those reactions, and may not test the pair.

- B3GALT1 catalyses a step that precedes the step catalysed by FUT2 [PMID 804484, 6588382, 7876235, 7912436, 9219535, 9299444 and 3 more]; ST3GAL5 [PMID 3064817, 9582303].
- B3GALT5 catalyses a step that precedes the step catalysed by FUT2 [PMID 804484, 3349045, 6588382, 7876235, 7912436, 9219535 and 7 more]; ST3GAL5 [PMID 3064817, 3349045].
- B3GNT5 catalyses a step that precedes the step catalysed by B3GALT1 [PMID 9582303, 11283017]; B3GALT5 [PMID 3349045, 11283017].
- B4GALT6 catalyses a step that precedes the step catalysed by B3GNT5 [PMID 10320813, 11283017, 20547865, 23882130, 24498430, 33673027]; ST3GAL5 [PMID 9822625, 10320813]; ST6GAL1 [PMID 849932, 4723915, 10320813].
- ST3GAL5 catalyses a step that precedes the step catalysed by ST6GAL1 [PMID 3064817].
- UGCG catalyses a step that precedes the step catalysed by B4GALT6 [PMID 8643456, 10320813, 14662772, 15799713, 23290777, 23882130 and 2 more].
- beta-D-Gal-(1->3)-beta-D-GlcNAc-(1->3)-beta-D-Gal-(1->4)-beta-D-Glc-(1<->1')-Cer is consumed under control of FUT2 [PMID 804484]; ST3GAL5 [PMID 3064817].
- beta-D-galactosyl-(1->4)-beta-D-glucosyl-(1<->1)-N-acylsphingosine is consumed under control of B3GNT5 [PMID 11283017, 20547865].
- beta-D-glucosyl-N-acylsphingosine is consumed under control of B4GALT6 [PMID 10320813, 23882130, 24498430, 33673027].
- N-acylsphingosine is consumed under control of UGCG [PMID 8643456, 14662772, 15799713, 23290777].
- GDP-beta-L-fucose(2-) is consumed under control of FUT2 [PMID 804484, 2118655, 6588382, 7876235, 7912436, 9219535 and 3 more].
- UDP-N-acetyl-alpha-D-glucosamine(2-) is consumed under control of B3GNT5 [PMID 9417100, 11042166, 11283017, 11821425, 15486459, 15560372 and 3 more].
- CMP-N-acetyl-beta-neuraminate(2-) is consumed under control of ST3GAL5 [PMID 3064817, 8333853, 8611500, 8920913, 9822625, 10206952 and 7 more]; ST6GAL1 [PMID 849932, 2373995, 4723915, 8027041, 12235148, 12603328 and 6 more].
- UDP-alpha-D-glucose(2-) is consumed under control of UGCG [PMID 8643456].
- N-acetyl-beta-D-galactosaminyl-(1->3)-beta-D-galactosyl-(1->4)-beta-D-glucosylceramide is consumed under control of B3GALT1 [PMID 9582303]; B3GALT5 [PMID 3349045].
- UDP-alpha-D-galactose(2-) is consumed under control of B3GALT1 [PMID 9582303, 10212226, 12222957]; B3GALT5 [PMID 3349045, 9582303, 10212226, 10837462, 12222957]; B4GALT6 [PMID 1714903, 9435216, 9597550, 10320813, 11588157, 11901181 and 5 more].
- beta-D-Gal-(1->3)-beta-D-GlcNAc-(1->3)-beta-D-Gal-(1->4)-beta-D-Glc-(1<->1')-Cer is used to produce cytidine 5'-monophosphate(2-).
- beta-D-galactosyl-(1->4)-beta-D-glucosyl-(1<->1)-N-acylsphingosine is used to produce UDP(3-) [PMID 1601877, 7890749, 10748143, 11018043, 11283017, 12888565 and 3 more]; N-acetyl-beta-D-galactosaminyl-(1->3)-beta-D-galactosyl-(1->4)-beta-D-glucosylceramide.
- beta-D-glucosyl-N-acylsphingosine is used to produce UDP(3-), beta-D-galactosyl-(1->4)-beta-D-glucosyl-(1<->1)-N-acylsphingosine [PMID 23882130, 24498430, 33673027].
- N-acylsphingosine is used to produce beta-D-glucosyl-N-acylsphingosine [PMID 8643456, 14662772, 15799713, 23290777]; UDP(3-) [PMID 423891, 8643456, 9125199, 14662772, 15799713, 23290777].
- UDP-N-acetyl-alpha-D-glucosamine(2-) is used to produce UDP(3-) [PMID 1329093, 1702225, 1827260, 3740419, 4337336, 5063602 and 87 more]; N-acetyl-beta-D-galactosaminyl-(1->3)-beta-D-galactosyl-(1->4)-beta-D-glucosylceramide.
- CMP-N-acetyl-beta-neuraminate(2-) is used to produce cytidine 5'-monophosphate(2-) [PMID 2373995, 7559389, 7901202, 8027041, 8288606, 8333853 and 36 more].
- UDP-alpha-D-glucose(2-) is used to produce UDP(3-), beta-D-glucosyl-N-acylsphingosine.
- N-acetyl-beta-D-galactosaminyl-(1->3)-beta-D-galactosyl-(1->4)-beta-D-glucosylceramide is used to produce UDP(3-), beta-D-Gal-(1->3)-beta-D-GlcNAc-(1->3)-beta-D-Gal-(1->4)-beta-D-Glc-(1<->1')-Cer.
- UDP-alpha-D-galactose(2-) is used to produce beta-D-Gal-(1->3)-beta-D-GlcNAc-(1->3)-beta-D-Gal-(1->4)-beta-D-Glc-(1<->1')-Cer; beta-D-galactosyl-(1->4)-beta-D-glucosyl-(1<->1)-N-acylsphingosine [PMID 23882130, 24498430, 33673027]; UDP(3-) [PMID 806951, 1714903, 2333095, 6156677, 7072193, 8631849 and 31 more].
- B3GALT1 controls production of beta-D-Gal-(1->3)-beta-D-GlcNAc-(1->3)-beta-D-Gal-(1->4)-beta-D-Glc-(1<->1')-Cer [PMID 9582303]; UDP(3-) [PMID 9582303, 10212226, 12222957].
- B3GALT5 controls production of beta-D-Gal-(1->3)-beta-D-GlcNAc-(1->3)-beta-D-Gal-(1->4)-beta-D-Glc-(1<->1')-Cer [PMID 3349045]; UDP(3-) [PMID 3349045, 9582303, 10212226, 10837462, 12222957].
- B3GNT5 controls production of UDP(3-) [PMID 9417100, 11042166, 11283017, 11821425, 15486459, 15560372 and 3 more]; N-acetyl-beta-D-galactosaminyl-(1->3)-beta-D-galactosyl-(1->4)-beta-D-glucosylceramide [PMID 11283017].
- B4GALT6 controls production of beta-D-galactosyl-(1->4)-beta-D-glucosyl-(1<->1)-N-acylsphingosine [PMID 10320813, 11172001, 23882130, 24498430, 33673027]; UDP(3-) [PMID 1714903, 7930586, 9435216, 9597550, 10320813, 11172001 and 6 more].
- ST3GAL5 controls production of cytidine 5'-monophosphate(2-) [PMID 3064817, 8333853, 8611500, 8920913, 9822625, 10206952 and 7 more].
- ST6GAL1 controls production of cytidine 5'-monophosphate(2-) [PMID 849932, 2373995, 4723915, 8027041, 12235148, 12603328 and 5 more].
- UGCG controls production of UDP(3-), beta-D-glucosyl-N-acylsphingosine [PMID 8643456, 14662772, 15799713, 23290777].
- beta-D-Gal-(1->3)-beta-D-GlcNAc-(1->3)-beta-D-Gal-(1->4)-beta-D-Glc-(1<->1')-Cer reacts with CMP-N-acetyl-beta-neuraminate(2-), GDP-beta-L-fucose(2-).
- beta-D-galactosyl-(1->4)-beta-D-glucosyl-(1<->1)-N-acylsphingosine reacts with UDP-N-acetyl-alpha-D-glucosamine(2-) [PMID 11283017, 20547865].
- beta-D-glucosyl-N-acylsphingosine reacts with UDP-alpha-D-galactose(2-) [PMID 23882130, 24498430, 33673027].
- N-acylsphingosine reacts with UDP-alpha-D-glucose(2-).
- N-acetyl-beta-D-galactosaminyl-(1->3)-beta-D-galactosyl-(1->4)-beta-D-glucosylceramide reacts with UDP-alpha-D-galactose(2-).

Genes (8): B3GALT1, B3GALT5, B3GNT5, B4GALT6, FUT2, ST3GAL5, ST6GAL1, UGCG
Small molecules (12): CMP-N-acetyl-beta-neuraminate(2-); GDP-beta-L-fucose(2-); N-acetyl-beta-D-galactosaminyl-(1->3)-beta-D-galactosyl-(1->4)-beta-D-glucosylceramide; N-acylsphingosine; UDP(3-); UDP-N-acetyl-alpha-D-glucosamine(2-); UDP-alpha-D-galactose(2-); UDP-alpha-D-glucose(2-); beta-D-Gal-(1->3)-beta-D-GlcNAc-(1->3)-beta-D-Gal-(1->4)-beta-D-Glc-(1<->1')-Cer; beta-D-galactosyl-(1->4)-beta-D-glucosyl-(1<->1)-N-acylsphingosine; beta-D-glucosyl-N-acylsphingosine; cytidine 5'-monophosphate(2-)

Pathway: lacto-series glycosphingolipids biosynthesis